2-deoxy-D-ribose 1-phosphate degradation in Bacillus anthracis (strain CDC 684 / NRRL 3495)

Class: Carbohydrate degradation

Sub-pathway: D-glyceraldehyde 3-phosphate and acetaldehyde from 2-deoxy-alpha-D-ribose 1-phosphate
Step 1 of 2: Phosphopentomutase, gene deoB (BAMEG_4348), UniProt C3LIV3, EC 5.4.2.7
  2-deoxy-alpha-D-ribose 1-phosphate = 2-deoxy-D-ribose 5-phosphate [RHEA:27658]
  alpha-D-ribose 1-phosphate = D-ribose 5-phosphate [RHEA:18793]
  Cofactors: Mn(2+)
  Location: Cytoplasm
  Function: Isomerase that catalyzes the conversion of deoxy-ribose 1-phosphate (dRib-1-P) and ribose 1-phosphate (Rib-1-P) to deoxy-ribose 5-phosphate (dRib-5-P) and ribose 5-phosphate (Rib-5-P), respectively.
  Evidence for the pathway: by sequence model
Step 2 of 2: Deoxyribose-phosphate aldolase, gene deoC (BAMEG_2700), UniProt C3L6K8, EC 4.1.2.4
  2-deoxy-D-ribose 5-phosphate = D-glyceraldehyde 3-phosphate + acetaldehyde [RHEA:12821]
  Location: Cytoplasm
  Function: Catalyzes a reversible aldol reaction between acetaldehyde and D-glyceraldehyde 3-phosphate to generate 2-deoxy-D-ribose 5-phosphate.
  Evidence for the pathway: by sequence model
